MNXR187541: reaction in the MetaNetX namespace

Reaction: GMP + diphosphate + a deoxyribonucleic acid = GTP + 5-Phospho-terminated-DNAs + 3-Hydroxy-Terminated-DNAs
Mass and charge balanced.

The same reaction in each source database:
- ModelSEED rxn47612: GTP + 3-Hydroxy-Terminated-DNAs + 5-Phospho-terminated-DNAs = PPi + H+ + GMP + DNA-N
